Pathway figure: Wnt/Beta-catenin signaling in TBI
Paper: Response of the cerebral vasculature following traumatic brain injury. Arjang Salehi, et al. J Cereb Blood Flow Metab. 2017 Jul;37(7):2320-2339. PMC5531360, F4
Automatic matches of the figure's words to Homo sapiens gene names (unchecked): CTNNB1, WNT3A, WNT16, WNT9B, WNT4, WNT5B, WNT2, WNT10A, WNT1, VEGFD, PGF, VEGFA, MMP9, NOTCH1, WNT8A, WNT2B, NOTCH4, VEGFB, NOTCH2, NOTCH3, WNT7B, WNT8B, VEGFC, WNT9A, WNT11, WNT6, WNT3, WNT5A, WNT7A, WNT10B

Caption: Wnt/β-catenin signaling in TBI. The Wnt/β-catenin pathway is tightly regulated by soluble Wnt factors. In the presence of these factors, β-catenin escapes degradation where it accumulates and promotes transcription of Wnt target genes. The role of Wnt/β-catenin signaling after TBI is not completely understood, but many suggest that it is involved in regenerative processes such as astrogliosis and neurogenesis. It is unclear at the present times what role Wnt/β-catenin signaling plays in vascular repair, but there is data in support for it. During vascular development, Wnt/β-catenin signaling is required for the development of CNS blood vessels and works in conjunction with Notch signaling in arterial-venous specification. Additionally, many angiogenic growth factors (VEGF), metalloproteases (MMP-9), and tight junction proteins (Claudin 3 and ZO-1) are both directly and indirectly modulated by the Wnt signaling cascade. Thus, Wnt/β-catenin pathway and its associated molecules may be involved in repairing the injured vasculature after TBI.
